Compound: 3-Carboxy-4-methoxy-N-methyl-2-pyridone
KEGG compound C04447

[Properties]
* Formula: C8H9NO4
* Exact mass: 183.0532
* Mol weight: 183.16

[Reactions]
* Ricinine + 2 H2O <=> 3-Carboxy-4-methoxy-N-methyl-2-pyridone + Ammonia (R03593, EC 3.5.5.2)

[Cross-references]
* PubChem: 7076
* ChEBI: 17693
* NIKKAJI: J2.751.150C
